Protein: PRMT6 (protein arginine methyltransferase 6)
Species: Homo sapiens
Database: PhosphoSitePlus regulatory sites
Protein type: EC 2.1.1.125; METHYLTRANSFERASE; Methyltransferase; Methyltransferase, protein arginine
UniProt: Q96LA8

Modified sites with a known effect (1):
- R35 monomethylation: EREAALErPRRTKRE | function: protein stabilization | note: automethylated PRTM6 inhibits HIV1 replication | PMID 23866860
